Differentially expressed genes in 3D7 strain treated for 5h with melatonin

Organism: Plasmodium falciparum 3D7
Source: Malaria Parasite Metabolic Pathways (MPMP)

Roles in the map and the genes that fill them:
- PF3D7_1116600: dolichyl-diphosphooligosaccharide--protein glycosyltransferase subunit STT3, putative
- PF3D7_0317300
- PF3D7_1024800: exported protein 3
- PF3D7_0722400: OBG-like ATPase 1, putative
- PF3D7_1108500: succinate--CoA ligase [ADP-forming] subunit alpha, putative
- PF3D7_1237600: periodic tryptophan protein 1, putative
- PF3D7_0707800
- PF3D7_1238800: acyl-CoA synthetase
- PF3D7_1239000
- PF3D7_1209300: telomere repeat-binding zinc finger protein, putative
- PF3D7_1328900
- PF3D7_0708500: heat shock protein 86 family protein
- PF3D7_0913500: apicoplast-minus ipp-rescued 4
- PF3D7_1118800: actin-related protein 2/3 complex subunit 1, putative
- PF3D7_0518500: ATP-dependent RNA helicase DDX23, putative
- PF3D7_0501700
- PF3D7_1406400: pentatricopeptide repeat domain-containing protein 1
- PF3D7_1440100: cohesin complex subunit, putative
- PF3D7_1323900: protein BCP1, putative
- PF3D7_1342600: myosin A
- PF3D7_0305400: conserved Plasmodium protein, unknown function
- PF3D7_0724300
- PF3D7_1428900: conserved Plasmodium protein, unknown function
- PF3D7_0206500: conserved Plasmodium protein, unknown function
- PF3D7_1338100
- PF3D7_0103800
- PF3D7_0627800: acetyl-CoA synthetase
- PF3D7_0404700: dipeptidyl aminopeptidase 3
- PF3D7_1368200: ABC transporter E family member 1, putative
- PF3D7_0810500: protein phosphatase PPM7, putative
- PF3D7_1428200: major facilitator superfamily domain-containing protein, putative, MFS5
- PF3D7_1410500: conserved Plasmodium protein, unknown function
- PF3D7_0703500: erythrocyte membrane-associated antigen
- PF3D7_0724700
- PF3D7_1211900: non-SERCA-type Ca2+ -transporting P-ATPase, ATP4
- PF3D7_1411900: p1/s1 nuclease, putative
- PF3D7_1029600: adenosine deaminase
- PF3D7_1200200: PIR protein rifin
- PF3D7_0316600
- PF3D7_0817600
- PF3D7_0404000
- PF3D7_1238900: protein kinase 2
- PF3D7_1430100: serine/threonine protein phosphatase 2A activator
- PF3D7_1011500: conserved Plasmodium membrane protein, unknown function
- PF3D7_1216200: glycerol-3-phosphate dehydrogenase [NAD+], putative
- PF3D7_0917900: PfHsp70-2
- PF3D7_1217000: conserved Plasmodium protein, unknown function
- PF3D7_0406500
- PF3D7_0207700
- PF3D7_1334700: MSP7-like protein
- PF3D7_1335600
- PF3D7_1249400
- PF3D7_0905400
- PF3D7_0929400: high molecular weight rhoptry protein 2
- PF3D7_1303500
- PF3D7_0204900: 2-methoxy-6-polyprenyl-1,4-benzoquinol methylase, mitochondrial, putative
- PF3D7_1362400: calpain
- PF3D7_0313100: ubiquitin-protein ligase, putative
- PF3D7_1019600: conserved Plasmodium protein, unknown function
- PF3D7_1413600: conserved Plasmodium protein, unknown function
- PF3D7_1343600: UDP-N-acetylglucosamine pyrophosphorylase, putative
- PF3D7_1452800: conserved Plasmodium protein, unknown function
- PF3D7_0717700: serine--tRNA ligase, putative
- PF3D7_0411900: DNA polymerase alpha
- PF3D7_1466400
- PF3D7_1339900: ABC transporter B family member 5, putative, ABCB5
- PF3D7_0303900: phosphatidylethanolamine-binding protein, putative
- PF3D7_0506900: rhomboid protease ROM4
- PF3D7_0505300: UDP-n-acetylglucosamine transporter, putative
- PF3D7_1411700: methyltransferase METTL16
- PF3D7_0931700: PIH1 domain-containing protein, putative
- PF3D7_1447000
- PF3D7_0509000
- PF3D7_1363100
- PF3D7_0809500: histone acetyltransferase subunit NuA4, putative
- PF3D7_1249900: ribosomal RNA small subunit methyltransferase a2, putative
- PF3D7_0400200
- PF3D7_0423600: conserved Plasmodium protein, unknown function
- PF3D7_0402400: Plasmodium exported protein, unknown function gametocyte exported protein 18
- PF3D7_0217800: 40S ribosomal protein S26
- PF3D7_1017200: enoyl-CoA hydratase-related protein, putative
- PF3D7_0310700: trafficking protein particle complex subunit 4, putative
- PF3D7_0216000
- PF3D7_1251600: conserved Plasmodium protein, unknown function
- PF3D7_1205800: high mobility group protein B3, putative
- PF3D7_1334800: MSP7-like protein
- PF3D7_1229300: phil1-interacting candidate pic1
- PF3D7_1116000
- PF3D7_1011000

Category: Physiology > Other functional processes
